L-arginine biosynthesis in Acidobacterium capsulatum (strain ATCC 51196 / DSM 11244 / BCRC 80197 / JCM 7670 / NBRC 15755 / NCIMB 13165 / 161)

Class: Amino-acid biosynthesis

Regulator: Arginine repressor, gene argR (ACP_2996), UniProt C1F4F3
  Location: Cytoplasm
  Function: Regulates arginine biosynthesis genes.

Sub-pathway: N(2)-acetyl-L-ornithine from L-glutamate
Step 2 of 4: Acetylglutamate kinase, gene argB (ACP_2994), UniProt C1F4F1, EC 2.7.2.8
  N-acetyl-L-glutamate + ATP = N-acetyl-L-glutamyl 5-phosphate + ADP [RHEA:14629]
  Location: Cytoplasm
  Evidence for the pathway: by sequence model

Sub-pathway: carbamoyl phosphate from bicarbonate
Step 1 of 1: Carbamoyl phosphate synthase large chain, gene carB (ACP_0685), UniProt C1F1S6, EC 6.3.4.16, 6.3.5.5
  hydrogencarbonate + L-glutamine + 2 ATP + H2O = carbamoyl phosphate + L-glutamate + 2 ADP + phosphate + 2 H(+) [RHEA:18633]
  hydrogencarbonate + NH4(+) + 2 ATP = carbamoyl phosphate + 2 ADP + phosphate + 2 H(+) [RHEA:18029]
  Cofactors: Mg(2+), Mn(2+)
  Evidence for the pathway: by sequence model

Sub-pathway: L-arginine from L-ornithine and carbamoyl phosphate
Step 2 of 3: Argininosuccinate synthase, gene argG (ACP_3096), UniProt C1F510, EC 6.3.4.5
  L-citrulline + L-aspartate + ATP = 2-(N(omega)-L-arginino)succinate + AMP + diphosphate + H(+) [RHEA:10932]
  Location: Cytoplasm
  Evidence for the pathway: by sequence model
Step 3 of 3: Argininosuccinate lyase, gene argH (ACP_2991), UniProt C1F4E8, EC 4.3.2.1
  2-(N(omega)-L-arginino)succinate = fumarate + L-arginine [RHEA:24020]
  Location: Cytoplasm
  Evidence for the pathway: by sequence model
